dynlt5 (ZFIN:ZDB-GENE-040912-49)
GO-CAM causal activity model. Organism: Danio rerio.

Annotated activities:
- dynlt5 has no recorded molecular function [no data found: GO_REF:0000015]
- dynlt5 acts causally upstream of or within cilium assembly [mutant phenotype: PMID 27903883]
Other statements:
- dynlt5 has no recorded location [no data found: GO_REF:0000015]